# UDP-glucose
KEGG compound C00029
Also called: UDPglucose; UDP-D-glucose; Uridine diphosphate glucose; UDP-alpha-D-glucose

Properties:
Formula: C15H24N2O17P2
Exact mass: 566.0550
Mol weight: 566.30

Reactions:
UDP-glucose + H2O + 2 NAD+ <=> UDP-glucuronate + 2 NADH + 2 H+ (R00286, EC 1.1.1.22)
UDP-glucose + H2O <=> UMP + D-Glucose 1-phosphate (R00287, EC 3.6.1.45, 3.6.1.9)
UTP + D-Glucose 1-phosphate <=> Diphosphate + UDP-glucose (R00289, EC 2.7.7.64, 2.7.7.9)
UDP-glucose <=> UDP-alpha-D-galactose (R00291, EC 5.1.3.2)
UDP-glucose + Amylose <=> UDP + Amylose (R00292, EC 2.4.1.11, 2.4.1.242)
UDP-glucose <=> UDP-4-dehydro-6-deoxy-D-glucose + H2O (R00293, EC 4.2.1.76)
UDP-glucose + D-Fructose 6-phosphate <=> UDP + Sucrose 6'-phosphate (R00766, EC 2.4.1.14)
UDP-glucose + D-Fructose <=> UDP + Sucrose (R00806, EC 2.4.1.13)
UDP-glucose + D-Glucose 6-phosphate <=> UDP + alpha,alpha'-Trehalose 6-phosphate (R00836, EC 2.4.1.15)
UDP-glucose + alpha-D-Galactose 1-phosphate <=> D-Glucose 1-phosphate + UDP-alpha-D-galactose (R00955, EC 2.7.7.12)
UDP-glucose + Dolichyl phosphate <=> UDP + Dolichyl beta-D-glucosyl phosphate (R01005, EC 2.4.1.117)
UDP-glucose + Phenol <=> UDP + Aryl beta-D-glucoside (R01240, EC 2.4.1.35)
UDP-glucose + 4-Hydroxybenzoate <=> UDP + 4-(beta-D-Glucosyloxy)benzoate (R01304, EC 2.4.1.194)
UDP-glucose + N-Acylsphingosine <=> UDP + Glucosylceramide (R01497, EC 2.4.1.80)
UDP-glucose + Nicotinate <=> UDP + N-Glucosylnicotinate (R01722, EC 2.4.1.196)
UDP-glucose + Pyridoxine <=> UDP + 5'-O-beta-D-Glucosylpyridoxine (R01912, EC 2.4.1.160)
UDP-glucose + Lipopolysaccharide <=> UDP + D-Glucosyllipopolysaccharide (R01994, EC 2.4.1.58, 2.4.1.-)
UDP-glucose + Lipopolysaccharide <=> UDP + alpha-D-Glucosyllipopolysaccharide (R01995, EC 2.4.1.73)
UDP-glucose + Sterol <=> UDP + Sterol 3-beta-D-glucoside (R02113, EC 2.4.1.173)
UDP-glucose + Zeatin <=> UDP + O-beta-D-Glucosylzeatin (R02118, EC 2.4.1.203)
UDP-glucose + Quercetin <=> UDP + Isoquercitrin (R02158, EC 2.4.1.91)
UDP-glucose + (-)-Menthol <=> UDP + (-)-Menthyl O-beta-D-glucoside (R02179, EC 2.4.1.127)
UDP-glucose + trans-Cinnamate <=> UDP + trans-Cinnamoyl beta-D-glucoside (R02256, EC 2.4.1.177)
UDP-glucose + Sinapate <=> UDP + 1-O-Sinapoyl-beta-D-glucose (R02380, EC 2.4.1.120, 2.4.1.126)
UDP-glucose + Aniline <=> UDP + N-D-Glucosylarylamine (R02388, EC 2.4.1.71)
UDP-glucose + Coniferyl alcohol <=> UDP + Coniferin (R02594, EC 2.4.1.111)
UDP-glucose + 1,2-Diacyl-sn-glycerol <=> UDP + 3-D-Glucosyl-1,2-diacylglycerol (R02689, EC 2.4.1.315, 2.4.1.336)
UDP-glucose + 4-Hydroxymandelonitrile <=> UDP + Taxiphyllin (R02709, EC 2.4.1.178)
UDP-glucose + Poly(ribitol phosphate) <=> UDP + beta-D-Glucosylpoly(ribitol phosphate) (R02716, EC 2.4.1.53)
UDP-glucose + alpha-D-Glucose 6-phosphate <=> UDP + alpha,alpha'-Trehalose 6-phosphate (R02737, EC 2.4.1.15)
UDP-glucose + Cellulose <=> UDP + Cellulose (R02889, EC 2.4.1.12)
UDP-glucose + Naringenin <=> UDP + Naringenin 7-O-beta-D-glucoside (R02897, EC 2.4.1.185)
UDP-glucose + Genistein <=> UDP + Genistin (R02932, EC 2.4.1.170)
UDP-glucose + 4-Coumarate <=> UDP + 4-O-beta-D-Glucosyl-4-hydroxycinnamate (R02951, EC 2.4.1.126)
UDP-glucose + Indole-3-acetate <=> UDP + Indole-3-acetyl-beta-1-D-glucoside (R03094, EC 2.4.1.121)
UDP-glucose + 1,3-beta-D-Glucan <=> UDP + 1,3-beta-D-Glucan (R03118, EC 2.4.1.34)
UDP-glucose + Polyprenyl phosphate <=> UDP + Polyprenylphosphate-glucose (R03190, EC 2.4.1.78)
UDP-glucose + Phenylacetothiohydroximate <=> UDP + Desulfoglucotropeolin (R03213, EC 2.4.1.195)
UDP-glucose + Flavonol <=> UDP + Flavonol 3-O-beta-D-glucoside (R03267, EC 2.4.1.91)
UDP-glucose + Gallate <=> UDP + 1-O-Galloyl-beta-D-glucose (R03297, EC 2.4.1.136)
UDP-glucose + ROH <=> UDP + beta-D-Glucoside (R03526, EC 2.4.1.35)
UDP-glucose + Methylazoxymethanol <=> UDP + Cycasin (R03547, EC 2.4.1.171)
UDP-glucose + 7,8-Dihydroxycoumarin <=> UDP + Daphnin (R03548, EC 2.4.1.104)
UDP-glucose + Salicyl alcohol <=> UDP + Salicin (R03558, EC 2.4.1.172)
UDP-glucose + Vitexin <=> Vitexin 2''-O-beta-D-glucoside + UDP (R03565, EC 2.4.1.105)
UDP-glucose + Alizarin <=> UDP + 1-Hydroxy-2-(beta-D-glucosyloxy)-9,10-anthraquinone (R03573, EC 2.4.1.103)
UDP-glucose + Apigenin <=> UDP + Apigenin 7-O-beta-D-glucoside (R03574, EC 2.4.1.81)
UDP-glucose + Luteolin <=> UDP + Luteolin 7-O-beta-D-glucoside (R03588, EC 2.4.1.81)
UDP-glucose + Scopoletin <=> UDP + Scopolin (R03594, EC 2.4.1.128)
UDP-glucose + Sinapyl alcohol <=> UDP + Syringin (R03605, EC 2.4.1.111)
UDP-glucose + Acetone cyanohydrin <=> UDP + Linamarin (R03625, EC 2.4.1.63)
UDP-glucose + Gibberellin A3 <=> UDP + Gibberellin 2-O-beta-D-glucoside (R03680, EC 2.4.1.176)
UDP-glucose + Glycogenin <=> UDP + alpha-D-Glucosylglycogenin (R03681, EC 2.4.1.186)
UDP-glucose + Isovitexin <=> Isovitexin 2''-O-beta-D-glucoside + UDP (R03686, EC 2.4.1.106)
UDP-glucose + trans-2-Hydroxycinnamate <=> UDP + trans-beta-D-Glucosyl-2-hydroxycinnamate (R03710, EC 2.4.1.114)
UDP-glucose + Anthocyanidin <=> UDP + Anthocyanidin 3-O-beta-D-glucoside (R03797, EC 2.4.1.115)
UDP-glucose + 1,3-alpha-D-Glucan <=> UDP + 1,3-alpha-D-Glucan (R03996, EC 2.4.1.183)
UDP-glucose + 4-Coumaryl alcohol <=> UDP + 4-Hydroxycinnamyl alcohol 4-D-glucoside (R04005, EC 2.4.1.111)
UDP-glucose + N6-Alkylaminopurine <=> UDP + N6-Alkylaminopurine-7-beta-D-glucoside (R04071, EC 2.4.1.118)
UDP-glucose + Hydroxyanthraquinone <=> UDP + Glucosyloxyanthraquinone (R04108, EC 2.4.1.181)
UDP-glucose + 13-Hydroxydocosanoic acid <=> UDP + 13-beta-D-Glucosyloxydocosanoate (R04127, EC 2.4.1.158)
UDP-glucose + D-Mannosylglycoprotein <=> UMP + 6-(D-Glucose-1-phospho)-D-mannosylglycoprotein (R04179, EC 2.7.8.19)
UDP-glucose + (S)-4-Hydroxymandelonitrile <=> UDP + Dhurrin (R04296, EC 2.4.1.85)
UDP-glucose + Sarsasapogenin <=> UDP + Asparagoside A (R04359, EC 2.4.1.193)
3-D-Glucosyl-1,2-diacylglycerol + UDP-glucose <=> Diglucosyldiacylglycerol + UDP (R04377, EC 2.4.1.315)
UDP-glucose + 5-(D-Galactosyloxy)-L-lysine-procollagen <=> UDP + 1,2-D-Glucosyl-5-D-(galactosyloxy)-L-lysine-procollagen (R04491, EC 2.4.1.66)
UDP-glucose + Nuatigenin <=> UDP + Nuatigenin 3beta-D-glucopyranoside (R04577, EC 2.4.1.192)
UDP-glucose + DIMBOA <=> UDP + DIMBOA-glucoside (R04579, EC 2.4.1.202)
UDP-glucose + Cyanohydrin <=> Cyanoglycoside + UDP (R04948, EC 2.4.1.178, 2.4.1.63)
4-Hydroxyphenylethanol + UDP-glucose <=> Salidroside + UDP (R05083, EC 2.4.1.-)
UDP-glucose + 1,2-Diacyl-3-alpha-D-glucosyl-sn-glycerol <=> UDP + alpha-Kojibiosyldiacylglycerol (R05164, EC 2.4.1.208)
UDP-glucose + cis-p-Coumarate <=> 4'-O-beta-D-Glucosyl-cis-p-coumarate + UDP (R05324, EC 2.4.1.209)
UDP-glucose + Limonin <=> Glucosyl-limonin + UDP (R05325, EC 2.4.1.210)
UDP-glucose + Hydroquinone <=> UDP + Arbutin (R05769, EC 2.4.1.218)
UDP-glucose + Sulfite <=> UDP-6-sulfoquinovose + H2O (R05775, EC 3.13.1.1)
UDP-glucose + Vomilenine <=> UDP + Raucaffricine (R05882, EC 2.4.1.219)
UDP-glucose + N-Acetyl-D-glucosaminyldiphosphoundecaprenol <=> UDP + beta-D-Glucosyl-1,4-N-acetyl-D-glucosaminyldiphosphoundecaprenol (R06047, EC 2.4.1.188)
UDP-glucose + Indoxyl <=> UDP + Indican (R06048, EC 2.4.1.220)
Pelargonidin + UDP-glucose <=> Pelargonidin 3-O-glucoside + UDP (R06534, EC 2.4.1.115)
Cyanidin + UDP-glucose <=> Cyanidin 3-O-glucoside + UDP (R06535, EC 2.4.1.115)
Delphinidin + UDP-glucose <=> Delphinidin 3-O-glucoside + UDP (R06536, EC 2.4.1.115)
Cyanidin 3-O-glucoside + UDP-glucose <=> Cyanidin 3,5-O-diglucoside + UDP (R06546, EC 2.4.1.298)
Cyanidin 3-O-(6-O-p-coumaroyl)glucoside + UDP-glucose <=> Cyanidin 3-O-(6-O-p-coumaroyl)glucoside-5-O-glucoside + UDP (R06547, EC 2.4.1.298)
UDP-glucose + NAD+ <=> UDP-3-ketoglucose + NADH + H+ (R06594, EC 1.1.1.-)
Kaempferol + UDP-glucose <=> Kaempferol 3-O-glucoside + UDP (R06611, EC 2.4.1.91)
Biochanin A + UDP-glucose <=> Biochanin A-beta-D-glucoside + UDP (R06795, EC 2.4.1.170)
Pelargonidin 3-O-rutinoside + UDP-glucose <=> Pelargonidin 3-O-rutinoside 5-O-beta-D-glucoside + UDP (R06803, EC 2.4.1.116)
Kaempferol 3-O-glucoside + UDP-glucose <=> Kaempferol 3-O-beta-D-glucosyl-(1->2)-beta-D-glucoside + UDP (R06804, EC 2.4.1.239)
Kaempferol 3-O-beta-D-glucosyl-(1->2)-beta-D-glucoside + UDP-glucose <=> Kaempferol 3-sophorotrioside + UDP (R06805, EC 2.4.1.240)
Quercetin + UDP-glucose <=> Quercimeritrin + UDP (R06810, EC 2.4.1.237)
Isoquercitrin + UDP-glucose <=> Quercetin 3-O-beta-D-glucosyl-(1->2)-beta-D-glucoside + UDP (R06812, EC 2.4.1.239)
Quercetin 3-O-beta-D-glucosyl-(1->2)-beta-D-glucoside + UDP-glucose <=> Quercetin 3-sophorotrioside + UDP (R06813, EC 2.4.1.240)
Cyanidin 3-O-rutinoside + UDP-glucose <=> Cyanidin 3-O-rutinoside 5-O-beta-D-glucoside + UDP (R06819, EC 2.4.1.116)
UDP-glucose + cis-Zeatin <=> UDP + O-beta-D-Glucopyranosyl-cis-zeatin (R07260, EC 2.4.1.215)
UDP-glucose + Anthocyanin <=> UDP + Anthocyanin 3'-O-beta-D-glucoside (R07266, EC 2.4.1.238)
UDP-glucose + Isoflavone <=> UDP + Isoflavone 7-O-beta-D-glucoside (R07332, EC 2.4.1.170)
UDP-glucose + Flavanone <=> UDP + Flavanone 7-O-beta-D-glucoside (R07333, EC 2.4.1.185)
UDP-glucose + Flavonol <=> UDP + Flavonol 7-O-beta-D-glucoside (R07338, EC 2.4.1.237)
UDP-glucose + Flavonol 3-O-beta-D-glucoside <=> UDP + Flavonol 3-O-beta-D-glucosyl-(1->2)-beta-D-glucoside (R07339, EC 2.4.1.239)
UDP-glucose + Flavonol 3-O-beta-D-glucosyl-(1->2)-beta-D-glucoside <=> UDP + Flavonol 3-O-beta-D-glucosyl-(1->2)-beta-D-glucosyl-(1->2)-beta-D-glucoside (R07340, EC 2.4.1.240)
UDP-glucose + DIBOA <=> UDP + DIBOA-glucoside (R07426, EC 2.4.1.202)
Zeaxanthin + 2 UDP-glucose <=> Zeaxanthin diglucoside + 2 UDP (R07574, EC 2.4.1.276)
Abscisate + UDP-glucose <=> Abscisic acid glucose ester + UDP (R07575, EC 2.4.1.263)
Glycitein + UDP-glucose <=> Glycitin + UDP (R07718, EC 2.4.1.170)
Daidzein + UDP-glucose <=> Daidzin + UDP (R07720, EC 2.4.1.170)
Formononetin + UDP-glucose <=> Ononin + UDP (R07729, EC 2.4.1.170)
Medicarpin + UDP-glucose <=> (-)-Medicocarpin + UDP (R07740, EC 2.4.1.170)
(-)-Maackiain + UDP-glucose <=> Trifolirhizin + UDP (R07753, EC 2.4.1.170)
Pelargonidin 3-O-glucoside + UDP-glucose <=> Pelargonin + UDP (R07874, EC 2.4.1.298)
Pelargonidin 3-O-(6-caffeoyl-beta-D-glucoside) + UDP-glucose <=> Pelargonidin 3-O-(6-caffeoyl-beta-D-glucoside) 5-O-beta-D-glucoside + UDP (R07875, EC 2.4.1.-)
Pelargonidin 3-O-glucoside + UDP-glucose <=> Pelargonidin 3-O-sophoroside + UDP (R07877, EC 2.4.1.297)
Cyanidin 3-O-glucoside + UDP-glucose <=> Cyanidin 3-O-sophoroside + UDP (R07878, EC 2.4.1.297)
Delphinidin 3-O-glucoside + UDP-glucose <=> Delphinidin 3-O-sophoroside + UDP (R07879, EC 2.4.1.297)
Delphinidin 3-O-glucoside + UDP-glucose <=> Delphinidin 3,5-diglucoside + UDP (R07911, EC 2.4.1.298)
Delphinidin 3,5-diglucoside + UDP-glucose <=> Delphinidin 3,5,3'-triglucoside + UDP (R07912, EC 2.4.1.238)
Delphinidin 3-O-(6''-O-malonyl)-beta-D-glucoside + UDP-glucose <=> Delphinidin 3-O-(6''-O-malonyl)-beta-glucoside-3'-O-beta-glucoside + UDP (R07913, EC 2.4.1.238, 2.4.1.249)
Delphinidin 3-O-(6''-O-malonyl)-beta-glucoside-3'-O-beta-glucoside + UDP-glucose <=> Ternatin C5 + UDP (R07914, EC 2.4.1.249)
Delphinidin 3-glucoside 5-caffoyl-glucoside + UDP-glucose <=> Albireodelphin + UDP (R07923, EC 2.4.1.238)
Naringenin chalcone + UDP-glucose <=> 2',4,4',6'-Tetrahydroxychalcone 4'-O-glucoside + UDP (R08006, EC 2.4.1.286)
Eriodictyol chalcone + UDP-glucose <=> 2',3,4,4',6'-Peptahydroxychalcone 4'-O-glucoside + UDP (R08007, EC 2.4.1.286)
Naringenin chalcone + UDP-glucose <=> Phlorizin chalcone + UDP (R08013, EC 2.4.1.-)
UDP-glucose + Hesperetin <=> UDP + Hesperetin 7-O-glucoside (R08021, EC 2.4.1.185)
Zeatin + UDP-glucose <=> trans-Zeatin-7-beta-D-glucoside + UDP (R08075, EC 2.4.1.-)
Dihydrozeatin + UDP-glucose <=> Dihydrozeatin-O-glucoside + UDP (R08076, EC 2.4.1.-)
Kaempferol-3-O-galactoside + UDP-glucose <=> Kaempferol 3-O-beta-D-glucosylgalactoside + UDP (R08128, EC 2.4.1.-)
Indolylmethylthiohydroximate + UDP-glucose <=> Indolylmethyl-desulfoglucosinolate + UDP (R08164, EC 2.4.1.195)
UDP-glucose + N6-Alkylaminopurine <=> UDP + N6-Alkylaminopurine-9-beta-D-glucoside (R08369, EC 2.4.1.118)
UDP-glucose + Sinapate <=> UDP + 4-O-beta-D-Glucosyl-sinapate (R08533, EC 2.4.1.126)
UDP-glucose + 4-Coumarate <=> UDP + p-Coumaroyl-D-glucose (R08534, EC 2.4.1.126)
p-Hydroxyphenylacetothiohydroximate + UDP-glucose <=> p-Hydroxybenzyldesulphoglucosinolate + UDP (R08661, EC 2.4.1.195)
4-Methylthiobutylthiohydroximate + UDP-glucose <=> 3-Methylthiopropyl-desulfoglucosinolate + UDP (R08668, EC 2.4.1.195)
Thiohydroximic acid + UDP-glucose <=> desulfo-Glucosinolate + UDP (R08687, EC 2.4.1.195)
Curcumin + UDP-glucose <=> Curcumin monoglucoside + UDP (R08813, EC 2.4.1.-)
Curcumin monoglucoside + UDP-glucose <=> Curcumin diglucoside + UDP (R08814, EC 2.4.1.-)
2-Carboxy-2,3-dihydro-5,6-dihydroxyindole + UDP-glucose <=> cyclo-Dopa 5-O-glucoside + UDP (R08816, EC 2.4.1.-)
Betanidin + UDP-glucose <=> Betanin + UDP (R08822, EC 2.4.1.-)
Betanidin + UDP-glucose <=> Gomphrenin-I + UDP (R08830, EC 2.4.1.-)
UDP-glucose + Ferulate <=> 1-O-Feruloyl-beta-D-glucose + UDP (R08839, EC 2.4.1.120, 2.4.1.126)
Limonoate A-ring-lactone + UDP-glucose <=> Glucosyl-limonin + UDP (R08859, EC 2.4.1.210)
UDP-glucose + di-trans,poly-cis-Undecaprenyl phosphate <=> UMP + alpha-D-Glucopyranosyl-diphospho-ditrans,octacis-undecaprenol (R09641, EC 2.7.8.31)
UDP-glucose + Crocetin <=> UDP + beta-D-Glucosyl crocetin (R09757, EC 2.4.1.271)
UDP-glucose + beta-D-Glucosyl crocetin <=> UDP + Bis(beta-D-glucosyl) crocetin (R09758, EC 2.4.1.271)
UDP-glucose + beta-D-Gentiobiosyl crocetin <=> UDP + trans-Crocetin (beta-D-glucosyl) (beta-D-gentibiosyl) ester (R09759, EC 2.4.1.271)
Quercitrin + UDP-glucose <=> Quercetin 3-O-rhamnoside 7-O-glucoside + UDP (R09804, EC 2.4.1.-)
UDP-glucose + N-Demethylansamitocin P-3 <=> UDP + Ansamitocinoside P-3 (R09857, EC 2.4.1.-)
(2R)-2-Hydroxy-2-methylbutanenitrile + UDP-glucose <=> UDP + Lotaustralin (R10037, EC 2.4.1.63)
2 UDP-glucose + Delphinidin 3-O-(6''-O-malonyl)-beta-D-glucoside <=> 2 UDP + Ternatin C5 (R10063, EC 2.4.1.249)
UDP-glucose + 2-Deoxystreptamine <=> UDP + 2'-Deamino-2'-hydroxyparomamine (R10096, EC 2.4.1.284)
UDP-glucose + Anthocyanidin 3-O-beta-D-glucoside <=> UDP + Anthocyanidin-3,5-diglucoside (R10262, EC 2.4.1.298)
UDP-glucose + Anthocyanidin 3-O-beta-D-glucoside <=> UDP + Anthocyanidin 3-O-sophoroside (R10263, EC 2.4.1.297)
UDP-glucose + Anthocyanidin 3-O-[2-O-(4-coumaroyl)-alpha-L-rhamnosyl-(1->6)-beta-D-glucoside] <=> UDP + Anthocyanidin 3-O-[2-O-(4-coumaroyl)-alpha-L-rhamnosyl-(1->6)-beta-D-glucoside] 5-O-beta-D-glucoside (R10264, EC 2.4.1.296)
UDP-glucose + Anthocyanidin 3-O-beta-D-sambubioside <=> UDP + Anthocyanidin 5-O-beta-D-glucoside 3-O-beta-D-sambubioside (R10265, EC 2.4.1.295)
Pelargonidin 3-O-beta-D-sambubioside + UDP-glucose <=> Pelargonidin 5-O-beta-D-glucoside 3-O-beta-D-sambubioside + UDP (R10293, EC 2.4.1.295)
Cyanidin 3-O-beta-D-sambubioside + UDP-glucose <=> Cyanidin 5-O-beta-D-glucoside 3-O-beta-D-sambubioside + UDP (R10294, EC 2.4.1.295)
Delphinidin 3-O-beta-D-sambubioside + UDP-glucose <=> Delphinidin 5-O-beta-D-glucoside 3-O-beta-D-sambubioside + UDP (R10295, EC 2.4.1.295)
UDP-glucose + N-Acetyl-D-glucosaminyldiphosphoundecaprenol <=> UDP + beta-D-Glc-(1->3)-alpha-D-GlcNAc-diphospho-ditrans,octacis-undecaprenol (R10434, EC 2.4.1.305)
UDP-glucose + Vancomycin aglycone <=> UDP + Desvancosaminyl-vancomycin (R10594, EC 2.4.1.310)
UDP-glucose + Ginsenoside Rd <=> UDP + Ginsenoside Rb1 (R10607, EC 2.4.1.314)
Mandelonitrile + UDP-glucose <=> Prunasin + UDP (R10638, EC 2.4.1.354)
Prunasin + UDP-glucose <=> Amygdalin + UDP (R10639)
Diglucosyldiacylglycerol + UDP-glucose <=> Triglucosyldiacylglycerol + UDP (R10807, EC 2.4.1.315)
UDP-glucose + 7-Deoxyloganetate <=> UDP + 7-Deoxyloganate (R10834, EC 2.4.1.323)
UDP-glucose + 7-Deoxyloganetin <=> UDP + Deoxyloganin (R10835, EC 2.4.1.324)
UDP-glucose + 1,2-Diacyl-sn-glycerol <=> UDP + 1,2-Diacyl-3-alpha-D-glucosyl-sn-glycerol (R10850, EC 2.4.1.337)
UDP-glucose + beta-D-Glucosyl crocetin <=> UDP + beta-D-Gentiobiosyl crocetin (R10988, EC 2.4.1.330)
UDP-glucose + Bis(beta-D-glucosyl) crocetin <=> UDP + trans-Crocetin (beta-D-glucosyl) (beta-D-gentibiosyl) ester (R10989, EC 2.4.1.330)
UDP-glucose + trans-Crocetin (beta-D-glucosyl) (beta-D-gentibiosyl) ester <=> UDP + Crocin (R10990, EC 2.4.1.330)
Validoxylamine A + UDP-glucose <=> Validamycin A + UDP (R11241, EC 2.4.1.338)
UDP-glucose + 2'-Deamino-2'-hydroxyneamine <=> UDP + Kanamycin D (R11271, EC 2.4.1.301)
UDP-glucose + Neamine <=> UDP + 3''-Deamino-3''-hydroxykanamycin B (R11272, EC 2.4.1.301)
UDP-glucose + D-Glucose <=> alpha,alpha-Trehalose + UDP (R11306, EC 2.4.1.245)
UDP-glucose + Mogrol <=> Mogroside IE + UDP (R11939, EC 2.4.1.350)
n UDP-glucose + 4-O-[(1-D-Ribitylphospho)n-(1-D-ribitylphospho)-(2R)-1-glycerophospho]-N-acetyl-beta-D-mannosaminyl-(1->4)-N-acetyl-alpha-D-glucosaminyl-diphospho-ditrans,octacis-undecaprenol <=> n UDP + 4-O-[(2-beta-D-Glucosyl-1-D-ribitylphospho)n-(1-D-ribitylphospho)-(2R)-1-glycerophospho]-N-acetyl-beta-D-mannosaminyl-(1->4)-N-acetyl-alpha-D-glucosaminyl-diphospho-ditrans,octacis-undecaprenol (R12036, EC 2.4.1.53)
UDP-glucose + (E)-omega-(Methylthio)alkyl-thiohydroximate <=> UDP + Aliphatic desulfoglucosinolate (R12045, EC 2.4.1.195)
Afzelin + UDP-glucose <=> Kaempferol 3-O-rhamnoside-7-O-glucoside + UDP (R12047, EC 2.4.1.-)
UDP-glucose + Phloretin <=> UDP + Phlorizin (R12088, EC 2.4.1.357)
UDP-glucose + 2-Acylphloroglucinol <=> UDP + 2-Acylphloroglucinol 1-O-beta-D-glucoside (R12160, EC 2.4.1.358)
UDP-glucose + 2'-Hydroxy-beta-oxodihydrochalcone <=> UDP + 3'-(beta-D-Glucopyranosyl)-2'-hydroxy-beta-oxodihydrochalcone (R12290, EC 2.4.1.360)
UDP-glucose + Protopanaxadiol <=> UDP + Ginsenoside C-K (R12382, EC 2.4.1.363)
UDP-glucose + Protopanaxadiol <=> UDP + (20S)-Ginsenoside Rh2 (R12383, EC 2.4.1.364)
UDP-glucose + Ginsenoside C-K <=> UDP + Ginsenoside F2 (R12384, EC 2.4.1.364)
UDP-glucose + (20S)-Ginsenoside Rh2 <=> UDP + Ginsenoside Rg3 (R12385, EC 2.4.1.365)
UDP-glucose + Ginsenoside F2 <=> UDP + Ginsenoside Rd (R12386, EC 2.4.1.365)
UDP-glucose + Ginsenoside F1 <=> UDP + Ginsenoside Rg1 (R12387, EC 2.4.1.366, 2.4.1.367)
UDP-glucose + Protopanaxatriol <=> UDP + Ginsenoside Rh1 (R12388, EC 2.4.1.367)
UDP-glucose + Oleanolic acid <=> UDP + Oleanolate 3-O-beta-D-glucoside (R12389, EC 2.4.1.368)
UDP-glucose + Enterochelin <=> UDP + Monoglucosyl-enterobactin (R12469, EC 2.4.1.369)
UDP-glucose + Monoglucosyl-enterobactin <=> UDP + Diglucosyl-enterobactin (R12470, EC 2.4.1.369)
UDP-glucose + Diglucosyl-enterobactin <=> UDP + Triglucosyl-enterobactin (R12471, EC 2.4.1.369)
n UDP-glucose + 4-O-{Poly[(2R)-glycerophospho]-(2R)-glycerophospho}-N-acetyl-beta-D-mannosaminyl-(1->4)-N-acetyl-alpha-D-glucosaminyl-diphospho-ditrans,octacis-undecaprenol <=> n UDP + 4-O-{Poly[(2R)-2-alpha-D-glucosyl-1-glycerophospho]-(2R)-glycerophospho}-N-acetyl-beta-D-mannosaminyl-(1->4)-N-acetyl-alpha-D-glucosaminyl-diphospho-ditrans,octacis-undecaprenol (R12807, EC 2.4.1.52)
Phenyllactate + UDP-glucose <=> Phenyllactylglucose + UDP (R12916, EC 2.4.1.399, 2.4.1.-)
UDP-glucose + Protopanaxatriol <=> UDP + Ginsenoside F1 (R12995, EC 2.4.1.366)

Pathways:
Pentose and glucuronate interconversions (map00040)
Galactose metabolism (map00052)
Ascorbate and aldarate metabolism (map00053)
Starch and sucrose metabolism (map00500)
Amino sugar and nucleotide sugar metabolism (map00520)
Neomycin, kanamycin and gentamicin biosynthesis (map00524)
O-Antigen nucleotide sugar biosynthesis (map00541)
Glycerolipid metabolism (map00561)
Sulfoquinovose metabolism (map00566)
Zeatin biosynthesis (map00908)
Biosynthesis of ansamycins (map01051)
Biosynthesis of plant secondary metabolites (map01060)
Metabolic pathways (map01100)
Biosynthesis of secondary metabolites (map01110)
Microbial metabolism in diverse environments (map01120)
Biosynthesis of cofactors (map01240)
Biosynthesis of nucleotide sugars (map01250)
Neuroactive ligand signaling (map04082)

Modules:
Glucuronate pathway (uronate pathway) (M00014)
Ascorbate biosynthesis, animals, glucose-1P => ascorbate (M00129)
UDP-Glc biosynthesis, Glc => UDP-Glc (M00549)
Galactose degradation, Leloir pathway, galactose => alpha-D-glucose-1P (M00632)
Und-P-alpha-L-Ara4N biosynthesis, UDP-Glc => UDP-L-Ara4FN => Und-P-alpha-L-Ara4N (M00761)
Glycogen biosynthesis, glucose-1P => glycogen/starch (M00854)
UDP-Xyl/L-Ara biosynthesis, UDP-Glc => UDP-Xyl => UDP-L-Ala (M00997)
UDP-GlcA/GalA biosynthesis, UDP-Glc => UDP-GlcA => UDP-GalA (M00999)
UDP-Galf biosynthesis, UDP-Glc => UDP-Galf (M01004)
UDP-L-Rha biosynthesis, UDP-Glc => UDP-L-Rha (M01021)

Networks:
N-Glycan biosynthesis (nt06015)
Galactose degradation (nt06023)
Neuroactive ligand signaling (nt06544)

Classification:
Compounds with biological roles > Vitamins and cofactors > Cofactors > Coenzymes
Nucleotide sugars [br08020.html] > Monosaccharides vs nucleotides

Comment:
Same as: G10608

Cross-references:
CAS: 133-89-1
PubChem: 3331
KNApSAcK: C00001514
PDB-CCD: UPG[PDBj]
NIKKAJI: J9.610E
